Subunit: MSTN
Organism: Homo sapiens

Complexes listed under this subunit:
1. MSTN x2 [PDB; PDB:5nxs, PDB:5f3h, PDB:5f3b, PDB:5ntu]